PDCD2 (programmed cell death 2)
Signalling relations curated in SPIKE. Organism: Homo sapiens.

Interacts with: LSM8 (Y2H) [PMID 17145710]; NFKBIB (Y2H) [PMID 14743216, 17145710]; PRKN (IP) [PMID 19146857]; UBC (IP) [PMID 19146857]; NCOR1 (IP) [PMID 16713569]